B2-AR in bone biology
G-protein coupled receptors synergy in bone health: new avenues for osteoporosis detection and in vitro modeling. Julia V. Sopova, et al. Front Endocrinol (Lausanne). 2025 Nov 27;16(NA). PMC12695586, F5

β2-AR in bone biology. (A) Phenotype of adrenergic receptors null mice. Adrb2-null mice show increased bone formation and decreased bone resorption, while Adrb1-deficient mice display the opposite phenotype with elevated bone loss. The double knockout of both receptors results in impaired osteogenesis. (B) The mechanism of β2-AR action in bone cells. β2-AR is activated by endogenous catecholamines (norepinephrine and epinephrine) and primarily promotes osteoclastogenesis through the RANKL-RANK pathway (bold arrow), leading to increased bone resorption. However, the effect of β2-AR activation on osteoblast function and bone formation remains controversial, with studies reporting conflicting results. Abbreviations: adrb2, beta-2-adrenergic receptor gene; adrb1, beta-1-adrenergic receptor gene; SNS, sympathetic nervous system; TNF α, tumor necrosis factor α MSC, mesenchymal stem cells; HSC, hematopoietic stem cells; OPG, osteoprotegerin; RANKL, RANK ligand, ↕, dual effect or conflicting results; ↑­, upregulation; ¯↓, downregulation. Created with BioRender

Text mining of the figure suggests these Homo sapiens genes: MICE, ADRB2, ADRB1, MSC
